Protein Synthesis: Proline (SMP0112609, PW113695)

Organism: Homo sapiens
Category: Protein Pathway

Reactions and transport
1. Adenosine triphosphate + tRNA(Pro) + L-Proline => Adenosine monophosphate + L-Prolyl-tRNA(Pro) + Pyrophosphate; enzyme: Bifunctional glutamate/proline--tRNA ligase (EPRS1); EC 6.1.1.17; in Cytoplasm
2. L-Prolyl-tRNA(Pro) + Large 60S Ribosomal Subunit (Homo sapiens)_Small 40S Ribosomal Subunit (Homo sapiens)_mRNA (RPL28, RPL23, RPL37A, RPL10, RPLP2, RPL27, RPL30, RPL13, RPL36A, RPL17, RPLP0, RPL11, RPL29, RPL6, RPL23A, RPL12, RPL4, RPL41, RPL8, RPL19, RPL14, RPL35A, RPL10A, RPL13A, RPL38, RPL5, RPL7, RPL15, RPL3, RPLP1, RPL31, RPL34, RPL26, RPL18, RPL37, RPL9, RPL18A, RPL22, RPL36, RPL24, UBA52, RPL35, RPL32, RPL21, RPL7A, RPL27A, RPL39, RACK1, RPS6, RPS8, RPS20, RPS27, FAU, RPS11, RPS23, RPS29, RPS15A, RPS17, RPS26, RPS3, RPS14, RPS12, RPS19, RPSA, RPS24, RPS4X, RPS7, RPS16, RPS28, RPS15, RPS9, RPS10, RPS21, RPS13, RPS3A, RPS18, RPS5, RPS2, RPS25) => L-Prolyl-tRNA(Pro)_Large 60S Ribosomal Subunit (Homo sapiens)_Small 40S Ribosomal Subunit (Homo sapiens)_mRNA (RPL28, RPL23, RPL37A, RPL10, RPLP2, RPL27, RPL30, RPL13, RPL36A, RPL17, RPLP0, RPL11, RPL29, RPL6, RPL23A, RPL12, RPL4, RPL41, RPL8, RPL19, RPL14, RPL35A, RPL10A, RPL13A, RPL38, RPL5, RPL7, RPL15, RPL3, RPLP1, RPL31, RPL34, RPL26, RPL18, RPL37, RPL9, RPL18A, RPL22, RPL36, RPL24, UBA52, RPL35, RPL32, RPL21, RPL7A, RPL27A, RPL39, RACK1, RPS6, RPS8, RPS20, RPS27, FAU, RPS11, RPS23, RPS29, RPS15A, RPS17, RPS26, RPS3, RPS14, RPS12, RPS19, RPSA, RPS24, RPS4X, RPS7, RPS16, RPS28, RPS15, RPS9, RPS10, RPS21, RPS13, RPS3A, RPS18, RPS5, RPS2, RPS25); in Cytoplasm

Linked pathways
Arginine and Proline Metabolism (SMP0000020) via L-Proline

Proteins
60S ribosomal protein L10 (RPL10, P27635); 60S ribosomal protein L10a (RPL10A, P62906); 60S ribosomal protein L11 (RPL11, P62913); 60S ribosomal protein L12 (RPL12, P30050); 60S ribosomal protein L13 (RPL13, P26373); 60S ribosomal protein L13a (RPL13A, P40429); 60S ribosomal protein L14 (RPL14, P50914); 60S ribosomal protein L15 (RPL15, P61313); 60S ribosomal protein L17 (RPL17, P18621); 60S ribosomal protein L18 (RPL18, Q07020); 60S ribosomal protein L18a (RPL18A, Q02543); 60S ribosomal protein L19 (RPL19, P84098); 60S ribosomal protein L21 (RPL21, P46778); 60S ribosomal protein L23 (RPL23, P62829); 60S ribosomal protein L23a (RPL23A, P62750); 60S ribosomal protein L24 (RPL24, P83731); 60S ribosomal protein L26 (RPL26, P61254); 60S ribosomal protein L27 (RPL27, P61353); 60S ribosomal protein L27a (RPL27A, P46776); 60S ribosomal protein L28 (RPL28, P46779); 60S ribosomal protein L3 (RPL3, P39023); 60S ribosomal protein L30 (RPL30, P62888); 60S ribosomal protein L31 (RPL31, P62899); 60S ribosomal protein L32 (RPL32, P62910); 60S ribosomal protein L34 (RPL34, P49207); 60S ribosomal protein L35 (RPL35, P42766); 60S ribosomal protein L41 (RPL41, P62945); 60S ribosomal protein L5 (RPL5, P46777); 60S ribosomal protein L6 (RPL6, Q02878); 60S ribosomal protein L35a (RPL35A, P18077); 60S ribosomal protein L36 (RPL36, Q9Y3U8); 60S ribosomal protein L36a (RPL36A, P83881); 60S ribosomal protein L37 (RPL37, P61927); 60S ribosomal protein L37a (RPL37A, P61513); 60S ribosomal protein L38 (RPL38, P63173); 60S ribosomal protein L39 (RPL39, P62891); 60S ribosomal protein L4 (RPL4, P36578); Ubiquitin-60S ribosomal protein L40 (UBA52, P62987); 60S ribosomal protein L7 (RPL7, P18124); 60S ribosomal protein L7a (RPL7A, P62424); 60S ribosomal protein L8 (RPL8, P62917); 60S ribosomal protein L9 (RPL9, P32969); 60S acidic ribosomal protein P0 (RPLP0, P05388); 60S acidic ribosomal protein P1 (RPLP1, P05386); 60S acidic ribosomal protein P2 (RPLP2, P05387); 40S ribosomal protein S13 (RPS13, P62277); 40S ribosomal protein S12 (RPS12, P25398); 40S ribosomal protein S11 (RPS11, P62280); 40S ribosomal protein S10 (RPS10, P46783); 40S ribosomal protein S30 (FAU, P62861); 40S ribosomal protein S16 (RPS16, P62249); 40S ribosomal protein S15a (RPS15A, P62244); 40S ribosomal protein S15 (RPS15, P62841); 40S ribosomal protein S14 (RPS14, P62263); 40S ribosomal protein S23 (RPS23, P62266); 40S ribosomal protein S27 (RPS27, P42677); 40S ribosomal protein S21 (RPS21, P63220); 40S ribosomal protein S20 (RPS20, P60866); 40S ribosomal protein S2 (RPS2, P15880); 40S ribosomal protein S19 (RPS19, P39019); 40S ribosomal protein S18 (RPS18, P62269); 40S ribosomal protein S17 (RPS17, P08708); 40S ribosomal protein S26 (RPS26, P62854); 40S ribosomal protein S25 (RPS25, P62851); 40S ribosomal protein S24 (RPS24, P62847); 40S ribosomal protein S6 (RPS6, P62753); 40S ribosomal protein S5 (RPS5, P46782); Receptor of activated protein C kinase 1 (RACK1, P63244); 40S ribosomal protein S4, X isoform (RPS4X, P62701); 40S ribosomal protein S3a (RPS3A, P61247); 40S ribosomal protein S3 (RPS3, P23396); 40S ribosomal protein S29 (RPS29, P62273); 40S ribosomal protein S28 (RPS28, P62857); 60S ribosomal protein L29 (RPL29, P47914); 60S ribosomal protein L22 (RPL22, P35268); Bifunctional glutamate/proline--tRNA ligase (EPRS1, P07814); 40S ribosomal protein S8 (RPS8, P62241); 40S ribosomal protein S7 (RPS7, P62081); 40S ribosomal protein SA (RPSA, P08865); 40S ribosomal protein S9 (RPS9, P46781)

Metabolites
Adenosine monophosphate; Adenosine triphosphate; L-Proline; Pyrophosphate

Description
Protein synthesis is an essential life process that builds the important large amino acid macromolecules that function as enzymes, antibodies, and cellular structural components. Although synthesis begins with the transcription of DNA into RNA, this pathway depicts the reactions that occur during translation. Transcribed messenger RNA (mRNA), which contains the genetic code to direct protein synthesis, is transported out of the nucleus and becomes bound to ribosomes in the cytoplasm or endoplasmic reticulum. The amino acids required to assemble polypeptide chains are delivered to the ribosomes using transfer RNA (tRNA). Each tRNA molecule has both a binding site for a specific amino acid and a three-nucleotide sequence called the anticodon that forms three complementary base pairs with an mRNA codon. Charging or loading the appropriate amino acid onto its tRNA is carried out by an aminoacyl-tRNA synthetase (aaRS or ARS), also called tRNA-ligase. This enzyme catalyzes the esterification of an amino acid to one of all its compatible tRNAs to form an aminoacyl-tRNA. Each of the twenty amino acids has a corresponding aa-tRNA made by a specific aminoacyl-tRNA synthetase. Ribosomes match the anticodons of the charged tRNA molecules with successive codons of the mRNA. After a match is found, the ribosome transfers the amino acid from the matching tRNA onto the growing peptide chain via a reaction termed peptide condensation, and the tRNAs, no longer carrying amino acids, are released.

References
PMID 24100331, PMID 12962325, PMID 8706699, PMID 15461802, PMID 14702039, PMID 10591208, PMID 8268230, PMID 11875025, PMID 7772601